RHEA:11132: protochlorophyllide reductase

Enzyme classification: EC 1.3.1.33, protochlorophyllide reductase
Equation: chlorophyllide a + NADP(+) = protochlorophyllide a + NADPH + H(+)
Left side:
- chlorophyllide a [chlorophyllide a(2−)]: CHEBI:83348; formula C35H32MgN4O5, charge -2; SMILES C=Cc1c(C)c2n3c1=CC1=[N+]4C(=Cc5c(C)c6c7n5[Mg-2]34[N+]3=C(C=2)[C@@H](C)[C@H](CCC(=O)[O-])C3=C7[C-](C(=O)OC)C6=O)C(CC)=C1C
- NADP(+) [NADP(3−)]: CHEBI:58349; formula C21H25N7O17P3, charge -3; SMILES NC(=O)c1ccc[n+]([C@@H]2O[C@H](COP(=O)([O-])OP(=O)([O-])OC[C@H]3O[C@@H](n4cnc5c(N)ncnc54)[C@H](OP(=O)([O-])[O-])[C@@H]3O)[C@@H](O)[C@H]2O)c1
Right side:
- protochlorophyllide a [protochlorophyllide(2−)]: CHEBI:83350; formula C35H30MgN4O5, charge -2; SMILES C=Cc1c(C)c2n3c1=CC1=[N+]4C(=Cc5c(C)c6c7n5[Mg-2]34[N+]3=C(C=2)C(C)=C(CCC(=O)[O-])C3=C7[C-](C(=O)OC)C6=O)C(CC)=C1C
- NADPH [NADPH(4−)]: CHEBI:57783; formula C21H26N7O17P3, charge -4; SMILES NC(=O)C1=CN([C@@H]2O[C@H](COP(=O)([O-])OP(=O)([O-])OC[C@H]3O[C@@H](n4cnc5c(N)ncnc54)[C@H](OP(=O)([O-])[O-])[C@@H]3O)[C@@H](O)[C@H]2O)C=CC1
- H(+) [hydron]: CHEBI:15378; formula H, charge 1; SMILES [H+]
Reaction SMILES (left to right): C=CC1=C(C)/C2=C/C3=[N+]4C(=C5C6=C(C(=O)[C-]5C(=O)OC)/C(C)=C5/C=C7/C(CC)=C(C)C8=[N+]7[Mg-2]4(N65)N2/C1=C\8)[C@@H](CCC(=O)[O-])[C@@H]3C.NC(=O)C1=CC=C[N+]([C@@H]2O[C@H](COP(=O)([O-])OP(=O)([O-])OC[C@H]3O[C@@H](N4C=NC5=C4N=CN=C5N)[C@H](OP(=O)([O-])[O-])[C@@H]3O)[C@@H](O)[C@H]2O)=C1>>C=CC1=C(C)/C2=C/C3=[N+]4C(=C5C6=C(C(=O)[C-]5C(=O)OC)/C(C)=C5/C=C7/C(CC)=C(C)C8=[N+]7[Mg-2]4(N65)N2/C1=C\8)C(CCC(=O)[O-])=C3C.NC(=O)C1=CN([C@@H]2O[C@H](COP(=O)([O-])OP(=O)([O-])OC[C@H]3O[C@@H](N4C=NC5=C4N=CN=C5N)[C@H](OP(=O)([O-])[O-])[C@@H]3O)[C@@H](O)[C@H]2O)C=CC1.[H+]
Status: approved, chemically balanced.
Gene Ontology function: GO:0016630 protochlorophyllide reductase activity
Cross-references: MetaCyc RXN1F-10; KEGG R03845

Enzymes curated in Swiss-Prot (16 proteins, 12 organisms):
- Arabidopsis thaliana (Mouse-ear cress): PORC, Protochlorophyllide reductase C, chloroplastic (O48741); PORB, Protochlorophyllide reductase B, chloroplastic (P21218); PORA, Protochlorophyllide reductase A, chloroplastic (Q42536; physiological direction right-to-left; curator inference; PMID:22278767)
- Avena sativa (Oat): Protochlorophyllide reductase (P15904)
- Chlamydomonas reinhardtii (Chlamydomonas smithii): PORA, Protochlorophyllide reductase, chloroplastic (Q39617)
- Cucumis sativus (Cucumber): PORA, Protochlorophyllide reductase, chloroplastic (Q41249)
- Daucus carota (Wild carrot): POR1, Protochlorophyllide reductase, chloroplastic (Q9SDT1)
- Hordeum vulgare (Barley): PORA, Protochlorophyllide reductase A, chloroplastic (P13653); PORB, Protochlorophyllide reductase B, chloroplastic (Q42850)
- Leptolyngbya boryana (Plectonema boryanum): por, Light-dependent protochlorophyllide reductase (O66148)
- Marchantia paleacea (Liverwort): PORA, Protochlorophyllide reductase, chloroplastic (O80333)
- Oryza sativa subsp. japonica (Rice): PORA, Protochlorophyllide reductase A, chloroplastic (Q7XKF3); PORB, Protochlorophyllide reductase B, chloroplastic (Q8W3D9)
- Pisum sativum (Garden pea) (Lathyrus oleraceus): 3PCR, Protochlorophyllide reductase, chloroplastic (Q01289)
- Synechocystis sp. (strain ATCC 27184 / PCC 6803 / Kazusa): por, Light-dependent protochlorophyllide reductase (Q59987)
- Triticum aestivum (Wheat): PORA, Protochlorophyllide reductase A, chloroplastic (Q41578)

Literature: PMID:7439188, PMID:31865
